Organism: Homo sapiens
EC: 1.14.14.1
Location: Peripheral membrane protein; Peripheral membrane protein; Endoplasmic reticulum membrane; Microsome membrane
General function: Secondary metabolites biosynthesis, transport and catabolism
Specific function: Cytochromes P450 are a group of heme-thiolate monooxygenases. In liver microsomes, this enzyme is involved in an NADPH-dependent electron transport pathway. It oxidizes a variety of structurally unrelated compounds, including steroids, fatty acids, and xenobiotics.
Domains: p450 (PF00067)

## Reactions
RH+reduced flavoprotein + Oxygen = ROH+oxidized flavoprotein + Water (experimental data)

## Pathways
Caffeine metabolism (map00232); Chemical carcinogenesis - DNA adducts (map05204); Drug metabolism - cytochrome P450 (map00982); Drug metabolism - other enzymes (map00983); Metabolism of xenobiotics by cytochrome P450 (map00980); Retinol Metabolism (SMP00074); Retinol metabolism (map00830); Vitamin A Deficiency (SMP00336)

## Associated metabolites
Heme; NADPH; Androstenedione; Formic acid; Estrone; Estradiol; NADP; Testosterone; Linoleic acid; Arachidonic acid; Parathion; Oxygen; Formaldehyde; Caffeine; all-trans-Retinoic acid; Paraxanthine; Valproic acid; Water; 5,6-Epoxy-8,11,14-eicosatrienoic acid; 8,9-Epoxyeicosatrienoic acid; Testosterone sulfate; Hydrogen sulfide; 19-Hydroxyandrost-4-ene-3,17-dione; 7a-Hydroxytestosterone; 19-Oxotestosterone; 6-Hydroxymelatonin; 15(S)-HPETE; 14,15-Epoxy-5,8,11-eicosatrienoic acid; 11,12-Epoxyeicosatrienoic acid; 16(R)-HETE; 11,12,15-THETA; 11H-14,15-EETA; 11,14,15-THETA; 9,10-Epoxyoctadecenoic acid; 12,13-EpOME; Codeine; Citalopram; 15H-11,12-EETA; 19-Oxoandrost-4-ene-3,17-dione; 19-Hydroxytestosterone; 19(S)-HETE

## Gene Ontology
Cellular component: endoplasmic reticulum membrane
Function: heme binding; cation binding; metal ion binding; binding; catalytic activity; ion binding; transition metal ion binding; oxidoreductase activity; electron carrier activity; iron ion binding; oxidoreductase activity, acting on paired donors, with incorporation or reduction of molecular oxygen, reduced flavin or flavoprotein as one donor, and incorporation of one atom of oxygen; monooxygenase activity
Molecular function: aromatase activity; heme binding; iron ion binding; oxygen binding; electron carrier activity
Process: oxidation reduction; metabolic process

## References
PMID 15057824, PMID 7668294, PMID 2322567

Protein: Cytochrome P450 2A7 (gene CYP2A7, UniProt P20853, HMDBP01566, locus 19q13.2); also called CYPIIA7, Cytochrome P450 IIA4